cytochrome b-245 chaperone 1
KEGG ortholog K25863
Symbol: CYBC1

Genes in model organisms
* Homo sapiens (human): CYBC1
* Mus musculus (house mouse): Cybc1
* Rattus norvegicus (rat): Cybc1
